Organism: Homo sapiens

Regulation collected from pathway and interaction resources:
1. PTK2B (Protein-tyrosine kinase 2-beta) inhibits [this gene product] [CA1, Cui2007, HPRD, PhosphoPoint, Wang; PMID 7544443, 9560226, 11739373]
2. FOXP3 (Forkhead box protein P3) regulates transcription of [this gene product] [HTRIdb; PMID 20554955]
3. Small molecules without a cited paper, each acts on [this gene product]: 2733335 [CancerDrugsDB]
4. Binding partners, no direction known: CAMLG [HINT, HuRI, IntAct; PMID 33961781, 25416956]; CTTN [HINT, HPRD, Lit-BM-17; PMID 12151401, 17959782]; DLG4 [CA1, Cui2007, HINT, HPRD, LMPID, Lit-BM-17, SPIKE, Wang; PMID 7477295, 12435606, 8938729]; [this gene product] [HINT, HPRD; PMID 10428758, 8980147, 10428084]; KCNA5 [BioGRID, HPRD; PMID 12815189]; KCNAB2 [BioGRID, HINT, HPRD, IntAct; PMID 8636142, 21357749, 33961781, 10428084]; RHOA [HPRD, Lit-BM-17, MPPI; PMID 9635436]

Intercellular roles and location: adhesion, cell adhesion, intracellular, ion channel, peripheral, plasma membrane, receptor, transmembrane, transporter

Target: KCNA2
Identifier: P16389
Protein name: Potassium voltage-gated channel subfamily A member 2